The Mildew-resistance Locus O (MLO) Family (TC 1.A.130)
=======================================================

Transporter Classification Database family. Class 1: Channels/Pores; subclass 1.A: α-Type Channels.

The Mildew-resistance Locus O (MLO) Family

Precise signalling between pollen tubes and synergid cells in the ovule initiates fertilization in flowering plants (Johnson et al. 2019). Contact of the pollen tube with the ovule triggers calcium spiking in the synergids(Ngo et al. 2014) that induces pollen tube rupture and sperm release. This process, termed pollen tube reception, entails the action of three synergid-expressed proteins in Arabidopsis: FERONIA (FER), a receptor-like kinase; LORELEI (LRE), a glycosylphosphatidylinositol-anchored protein; and NORTIA (NTA), a transmembrane protein (Escobar-Restrepo et al. 2007; Liu et al. 2016). Genetic analyses have placed these three proteins in the same pathway. Gao et al. 2022 identified two pollen-tube-derived small peptides that belong to the rapid alkalinization factor (RALF) family (Blackburn et al. 2020) as ligands for the FER-LRE co-receptor, which in turn recruits NTA to the plasma membrane. NTA functions as a calmodulin-gated calcium channel required for calcium spiking in the synergid. Gao et al. 2022 also reconstituted the biochemical pathway by which FER-LRE perceives pollen-tube-derived peptides to activate the NTA calcium channel and initiate calcium spiking, a second messenger for pollen tube reception. The FER-LRE-NTA trio therefore forms a previously unanticipated receptor-channel complex in the female cell to recognize male signals and trigger the fertilization process (Gao et al. 2022). Several members of the MLO family have been shown to transport Ca2+. These include: AtMLO2, AtMLO3, AtMLO4, AtMLO10, AtMLO12, HvMLO, PpMLO2 and PpMLO3.

Mildew resistance Locus O (MLO) proteins are polytopic integral membrane proteins that are largely plant-specific although distant homologs are found in the Sar kingdom ((see TC subfamily 1.A.130.2 and primarily concerned with plant-powdery mildew interactions. These proteins were previously in TC family 9.B.197 before the function as Ca2+ channels was determined. They have been reported to have a conserved topology with seven transmembrane domains and an intrinsically unstructured C-terminus. They also have a calmodulin-binding motif. MLO proteins diverged into a family with several clades whose members are associated with different physiological processes. A dataset of MLO amino acyl sequences, comprising nearly all major land plant lineages, has been compiled (Kusch et al. 2016). Seven phylogenetic clades and several MLO peptide motifs that are either conserved in all MLO proteins or confined to one or several clades were identified. Thus, clade-specific diversification of MLO functions is associated with particular sequence motifs. In baker's yeast, some of these motifs are functionally linked to transmembrane transport of organic molecules and ions. MLO-like proteins with highly diverse membrane topologies are present in green and red algae (Rhodophyta), Amoebozoa and Chromalveolata, as well as plants. Putative fusion events between MLO proteins and different kinds of proteins suggest specific MLO functions (Kusch et al. 2016).

MLO5 and MLO9 selectively recruit the Ca2+ channel CNGC18-containing vesicles to the plasma membrane through the R-SNARE proteins, VAMP721 and VAMP722 in trans mode. Meng et al. 2020 identified members of the conserved 7 TMS MLO family (expressed in the pollen tube) as tethering factors for Ca2+ channels, revealing a mechanism of molecular integration of extracellular ovular cues and selective exocytosis. This work sheds light on the general regulation of MLO proteins in cell responses to environmental stimuli (Meng et al. 2020 identified members of the conserved 7 TMS MLO family (expressed in the pollen tube) as tethering factors for Ca2+ channels, revealing a mechanism of molecular integration of extracellular ovular cues and selective exocytosis. This work sheds light on the general regulation of MLO proteins in cell responses to environmental stimuli (Meng et al. 2020).